NrdR regulon
Shewanella loihica PV-4, RegPrecise 3

Biological process: Deoxyribonucleotide biosynthesis
Effector: Deoxyribonucleotides
Regulator family: NrdR
Regulator locus tag: Shew_1186
Regulog: NrdR - Shewanellaceae
Regulator type: Transcription factor
Regulation mode: repressor
Size: 5 genes in 2 operons
Method: comparative genomics reconstruction; positions are relative to the first gene's start codon

Regulated operons:
Operon nrdA-nrdB-SO2417
  Sites: CCTCACTATCTTGTAT at -180 (score 3.7); ACACCATATCTTGTGT at -149 (score 5)
  nrdA (Shew_1946): Ribonucleotide reductase of class Ia (aerobic), alpha subunit (EC 1.17.4.1)
  nrdB (Shew_1945): Ribonucleotide reductase of class Ia (aerobic), beta subunit (EC 1.17.4.1)
  SO2417 (Shew_1944): Ferredoxin
Operon nrdD-nrdG
  Sites: GCGCTACATATTGTGT at -80 (score 4.3); ACACTATATATGGTGT at -49 (score 5.2)
  nrdD (Shew_2449): Ribonucleotide reductase of class III (anaerobic), large subunit (EC 1.17.4.2)
  nrdG (Shew_2448): Ribonucleotide reductase of class III (anaerobic), activating protein (EC 1.97.1.4)
